# Delphinidin 3-O-3'',6''-O-dimalonylglucoside
KEGG compound C16290

Properties
- Formula: C27H25O18
- Exact mass: 637.1041
- Mol weight: 637.47

Reactions
- Delphinidin 3-O-(6''-O-malonyl)-beta-D-glucoside + Malonyl-CoA <=> Delphinidin 3-O-3'',6''-O-dimalonylglucoside + CoA (R07886, EC 2.3.1.-)

Pathways
- Anthocyanin biosynthesis (map00942)

Classification
- Lipids > PK  Polyketides > PK12 Flavonoids > PK1201 Anthocyanidins
- Phytochemical compounds > Flavonoids > Flavonoids > Anthocyanidins and anthocyanins
- Glycosides > O-glycosides > Anthocyanin glycosides > Glycosylated delphinidin

Cross-references
- PubChem: 47205598
- ChEBI: 80426
- J-GLOBAL: J2.003.088G
